NRXN1 deletion syndrome
Homo sapiens pathway, WikiPathways WP5398
Classified as: disease pathway; autism spectrum disorder; paranoid schizophrenia; schizophrenia pathway

Mutations or loss of the NRXN1 gene, located on chromosome 2, is associated with severe brain disorders, autism, schizophrenia, and developmental delay. NRXN1 binds to neurolignins bridging the synaptic cleft. Alternatively spliced NRXN1 and NRXN3 influence the expression of NMDA and AMPA receptors.

How the pathway is wired:
- hsa-mir-196a-2 (MIR196A2) inhibits NRXN1 (PMID 34158819)
- NRXN1 binds NLGN1 (PMID 14522992, 8576240)
- NRXN1 binds NLGN4X (PMID 8576240)
- NRXN1 binds NLGN2 (PMID 8576240)
- NRXN1 binds NLGN3 (PMID 8576240)
- NRXN1 stimulates NMDA receptor (GRIN3B, GRIN2C, GRIN2B, GRIN1, GRIN3A, GRIN2A, GRIN2D) (PMID 36205393)
- NRXN1 inhibits AMPA receptor (GRIA4, GRIA1, GRIA2, GRIA3) (PMID 36205393)
- NLGN1 binds DLG4 (PMID 9278515)

Members (18): GRIN3B, GRIN2C, NLGN4X, GRIN2B, GRIN1, NRXN1, NLGN2, GRIA4, GRIN3A, DLG4, GRIN2A, GRIA1, NLGN1, NLGN3, GRIA2, GRIA3, GRIN2D, MIR196A2

Diagram labels: Alternatively spliced Nrxn1SS4+
References:
- Comoletti D et al. (2003) Characterization of the interaction of a recombinant soluble neuroligin-1 with neurexin-1beta. J Biol Chem. PMID 14522992
- Irie M et al. (1997) Binding of neuroligins to PSD-95. Science. PMID 9278515
- Fan Y et al. (2021) miR-196a-2 Promotes Malignant Progression of Thyroid Carcinoma by Targeting NRXN1. Comput Math Methods Med. PMID 34158819
- Dai J et al. (2022) Distinct neurexin-cerebellin complexes control AMPA- and NMDA-receptor responses in a circuit-dependent manner. Elife. PMID 36205393
- Ichtchenko K et al. (1996) Structures, alternative splicing, and neurexin binding of multiple neuroligins. J Biol Chem. PMID 8576240